Regulon: GluR regulon
Organism: Thermotoga naphthophila RKU-10
Source: RegPrecise 3
Regulator type: Transcription factor
Regulation mode: repressor
Size: 8 genes in 2 operons
Method: comparative genomics reconstruction; positions are relative to the first gene's start codon
Biological process: Glucose utilization; Trehalose utilization
Effector: Glucose
Regulator family: ROK
Regulator locus tag: Tnap_0594
Regulog: GluR - Thermotogales

Regulated operons:
Operon gluE-gluF-gluK-gluR
  Site: ATTTAATTCCTTTGGAAATTAAT at -133 (score 6.3)
  gluE (Tnap_0597): Glucose ABC transporter, substrate-binding component
  gluF (Tnap_0596): Glucose ABC transporter, permease component
  gluK (Tnap_0595): Glucose ABC transporter, ATP-binding component
  gluR (Tnap_0594): Predicted regulator of glucose and trehalose utilization, ROK family
Operon amyE-treE-treF-treG
  Site: ATTTGATTATAACGTCATTTAAT at -52 (score 6)
  amyE (Tnap_0601): extracellular alpha-amylase precursor
  treE (Tnap_0600): Trehalose ABC transporter, substrate-binding component
  treF (Tnap_0599): Trehalose ABC transporter, permease component 1
  treG (Tnap_0598): Trehalose ABC transporter, permease component 1
